Proposed erythritol biosynthetic pathway (, , ) and the pentaketide pathway for melanin biosynthesis in fungi (, , , )
1,8-Dihydroxynaphthalene (DHN)-Melanin Biosynthesis Inhibitors Increase Erythritol Production in Torula corallina, and DHN-Melanin Inhibits Erythrose Reductase. Jung-Kul Lee, et al. Appl Environ Microbiol. 2003 Jun;69(6):3427-3434. PMC161539, F1

Proposed erythritol biosynthetic pathway (, , ) and the pentaketide pathway for melanin biosynthesis in fungi (, , , ). P, phosphate; CoA, coenzyme A; TCA, tricarboxylic acid; 4HNR, tetrahydroxynaphthalene reductase; 2-HJ, 2-hydroxyjuglone.
